Target: TXNRD1
Organism: Homo sapiens
Identifier: Q16881
Protein name: Thioredoxin reductase 1, cytoplasmic

Regulation collected from pathway and interaction resources:
1. NFE2L2 (Nuclear factor erythroid 2-related factor 2) acts on TXNRD1 [ACSN, SPIKE; PMID 15521073, 16219762, 17512463, 12949356]
2. GABPA (GA-binding protein alpha chain) activates TXNRD1 [SPIKE; PMID 19114066]
3. MYC (Myc proto-oncogene protein) activates TXNRD1 [SPIKE; PMID 17093053]
4. Signalling regulators without a cited paper, each inhibits TXNRD1: FMR1 [Wang]
5. NFE2L2 (Nuclear factor erythroid 2-related factor 2) induces transcription of TXNRD1 [DoRothEA-A, ExTRI, GEREDB, KEGG, NTNU.Curated, PAZAR, ReMap, DoRothEA confidence A; PMID 12949356, 15521073, 17942419, 21596795, 23571756]
6. AR (Androgen receptor) regulates transcription of TXNRD1 [HTRIdb; PMID 20610535]
7. BACH1 (Transcription regulator protein BACH1) induces transcription of TXNRD1 [ExTRI, NTNU.Curated, ReMap, DoRothEA confidence D; PMID 17942419]
8. CLOCK (Circadian locomoter output cycles protein kaput) induces transcription of TXNRD1 [NTNU.Curated; PMID 12865428]
9. FOXP3 (Forkhead box protein P3) regulates transcription of TXNRD1 [HTRIdb; PMID 20554955]
10. POU2F1 (POU domain, class 2, transcription factor 1) induces transcription of TXNRD1 [RegNetwork, TRED, TRRUST, DoRothEA confidence A; PMID 11375392]
11. Small molecules without a cited paper, each acts on TXNRD1: 104799 [CancerDrugsDB]
12. Binding partners, no direction known: ESR1 [BioGRID, ELM, LMPID, Lit-BM-17; PMID 15199063, 26389696]; ESR2 [ELM, LMPID; PMID 15199063]; PPP1R16A [HPRD, SPIKE; PMID 16169070]

Intercellular roles and location: intracellular
NetPath pathways: T Cell Receptor (TCR)